Text mining of the figure suggests these Homo sapiens genes: DEFA6, SI, REG3A, DEFA5, PNLIPRP2, IL17A, ALPI, GUCA2B, FABP2, MOGAT3, FABP1

Caption: Enriched pathway network of the 73 inhibited genes, generated with ClueGO. The network integrates pathways from KEGG, REACTOME, and GO-biological process databases and is annotated using CluePedia_STRING-ACTIONS_v11.0_9606_27.02.2019, displaying only pathways with a p-value below 0.05
Paper: Mapping cancer heterogeneity: a consensus network approach to subtypes and pathways. Geng-Ming Hu, et al. Brief Bioinform. 2025 Sep;26(5). PMC12409415, F8
Pathway figure: Enriched pathway network of the 73 inhibited genes, generated with ClueGO
